Key steps of the mevalonate (MVA) pathway leading to sterol and non-sterol isoprenoid synthesis
Lipids in cancer: a global view of the contribution of lipid pathways to metastatic formation and treatment resistance. Sophie Vasseur, et al. Oncogenesis. 2022 Dec;11(1):46. PMC9363460, F2

MVA is produced from acetyl-CoA, through reactions that are catalyzed by the acetoacetyl-CoA thiolase (Thiolase), HMG-CoA synthase 1 (HMGCS1) and HMGCR enzymes. MVA is converted into farnesyl-pyrophosphate (FPP), which with the geranylgeranyl-PP are responsible of protein prenylation. FPP molecules can also be condensed by the squalene synthase (SQS) to produce squalene. Then, squalene is oxidized and cyclized to lanosterol by the squalene epoxidase (SQLE) and lanosterol synthase (LSS), respectively. Finally, lanosterol is converted to cholesterol by 19 oxygen-based reactions through the Kandutsch-Russell or the Bloch pathway. De novo synthetized cholesterol and diet-derived cholesterol taken up through the LDL receptor (LDLR)-mediated endocytosis can give rise to cholesteryl esters, hydroxycholesterol (HC) or steroid hormones. HMG-CoA 3-Hydroxy-3-methylglutaryl-coenzyme A, ETC electron transport chain, TCA tricarboxylic acid, CE cholesteryl ester, Chol. cholesterol, 22-, 24-, 25- and 27-HC 22-, 24-, 25- and 27-hydroxycholesterol, CH25H Cholesterol 25-hydroxylase, CYP11A1 cytochrome P450 family 11 subfamily A member 1, CYPs cytochrome P450 enzymes, LDL low density lipoprotein. Indirect and direct chemical reactions are illustrated by dotted and solid arrows, respectively.

Possible Homo sapiens genes, matched automatically to the figure's text: ACLY, CH25H, CYP11A1, LSS, HMGCR, FDPS, LDLR
Possible Mus musculus genes, matched automatically to the figure's text: Acly, Ch25h, Cyp11a1, Lss, Hmgcr, Fdps, Ldlr
